Reaction: S-Adenosyl-L-methionine + Arsenite <-> S-Adenosyl-L-homocysteine + Methylarsonate (SABIO-RK)
KEGG Reaction: R05755
MetaNetX Reaction: MNXR149312
Rhea Reaction: 15296 15295 15294 15293
MetaCyc Reaction: 2.1.1.137-RXN

Homo sapiens: arsenite methyltransferase (EC 2.1.1.137), AS3MT (Q9HBK9). Source: Human arsenic methyltransferase (AS3MT) pharmacogenetics: gene resequencing and functional genomics studies (PMID 16407288).
  Arsenite + S-Adenosyl-L-methionine => S-Adenosyl-L-homocysteine + Methylarsonate; recombinant; pH 8, 37 °C; Km(S-Adenosyl-L-methionine) 1.18e-05 ± 2.1e-06 M, concentration(Arsenite) 2.5e-06 to 0.0001 M, Km(Arsenite) 4.6e-06 ± 5.6e-07 M, concentration(S-Adenosyl-L-methionine) 1.25e-06 to 2e-05 M
  Arsenite + S-Adenosyl-L-methionine => Methylarsonate + S-Adenosyl-L-homocysteine; recombinant; pH 8, 37 °C; Km(Arsenite) 3.1e-06 ± 8e-07 M, Km(S-Adenosyl-L-methionine) 8.9e-06 ± 1.2e-06 M, concentration(Arsenite) 2.5e-06 to 0.0001 M, concentration(S-Adenosyl-L-methionine) 1.25e-06 to 2e-05 M
  Arsenite + S-Adenosyl-L-methionine => S-Adenosyl-L-homocysteine + Methylarsonate; recombinant; pH 8, 37 °C; Km(Arsenite) 1.1e-05 ± 1.8e-06 M, Km(S-Adenosyl-L-methionine) 4.5e-06 ± 9e-07 M, concentration(Arsenite) 2.5e-06 to 0.0001 M, concentration(S-Adenosyl-L-methionine) 1e-05 M